Reactions recorded in HMDB (Homo sapiens)

15,18-dihydroxy-11,17-dimethoxy-6,8,20-trioxapentacyclo[10.8.0.0²,⁹.0³,⁷.0¹⁴,¹⁹]icosa-1(12),2(9),4,10,14(19),15,17-heptaen-13-one = 3,4,5-trihydroxy-6-({18-hydroxy-11,17-dimethoxy-13-oxo-6,8,20-trioxapentacyclo[10.8.0.0²,⁹.0³,⁷.0¹⁴,¹⁹]icosa-1(12),2(9),4,10,14(19),15,17-heptaen-15-yl}oxy)oxane-2-carboxylic acid
15,18-dihydroxy-11,17-dimethoxy-6,8,20-trioxapentacyclo[10.8.0.0²,⁹.0³,⁷.0¹⁴,¹⁹]icosa-1(12),2(9),4,10,14(19),15,17-heptaen-13-one = 3,4,5-trihydroxy-6-({15-hydroxy-11,17-dimethoxy-13-oxo-6,8,20-trioxapentacyclo[10.8.0.0²,⁹.0³,⁷.0¹⁴,¹⁹]icosa-1(12),2(9),4,10,14(19),15,17-heptaen-18-yl}oxy)oxane-2-carboxylic acid
11,15-dihydroxy-17,18-dimethoxy-6,8,20-trioxapentacyclo[10.8.0.0²,⁹.0³,⁷.0¹⁴,¹⁹]icosa-1(12),2(9),4,10,14(19),15,17-heptaen-13-one = 3,4,5-trihydroxy-6-({11-hydroxy-17,18-dimethoxy-13-oxo-6,8,20-trioxapentacyclo[10.8.0.0²,⁹.0³,⁷.0¹⁴,¹⁹]icosa-1(12),2(9),4,10,14(19),15,17-heptaen-15-yl}oxy)oxane-2-carboxylic acid
11,15-dihydroxy-17,18-dimethoxy-6,8,20-trioxapentacyclo[10.8.0.0²,⁹.0³,⁷.0¹⁴,¹⁹]icosa-1(12),2(9),4,10,14(19),15,17-heptaen-13-one = 3,4,5-trihydroxy-6-({15-hydroxy-17,18-dimethoxy-13-oxo-6,8,20-trioxapentacyclo[10.8.0.0²,⁹.0³,⁷.0¹⁴,¹⁹]icosa-1,4,9,11,14(19),15,17-heptaen-11-yl}oxy)oxane-2-carboxylic acid
1-hydroxy-2-{9-[(3-methylbut-2-enoyl)oxy]-2-oxo-2H,8H,9H-furo[2,3-h]chromen-8-yl}propan-2-yl 3-methylbut-2-enoate = 3,4,5-trihydroxy-6-{2-[(3-methylbut-2-enoyl)oxy]-2-{9-[(3-methylbut-2-enoyl)oxy]-2-oxo-2H,8H,9H-furo[2,3-h]chromen-8-yl}propoxy}oxane-2-carboxylic acid
1-hydroxy-2-{9-[(3-methylbut-2-enoyl)oxy]-2-oxo-2H,8H,9H-furo[2,3-h]chromen-8-yl}propan-2-yl 3-methylbut-2-enoate = {2-[(3-methylbut-2-enoyl)oxy]-2-{9-[(3-methylbut-2-enoyl)oxy]-2-oxo-2H,8H,9H-furo[2,3-h]chromen-8-yl}propoxy}sulfonic acid
8-(1,2-dihydroxypropan-2-yl)-2-oxo-2H,8H,9H-furo[2,3-h]chromen-9-yl 3-methylbut-2-enoate = 3,4,5-trihydroxy-6-[(1-hydroxy-2-{9-[(3-methylbut-2-enoyl)oxy]-2-oxo-2H,8H,9H-furo[2,3-h]chromen-8-yl}propan-2-yl)oxy]oxane-2-carboxylic acid
1-hydroxy-2-{9-hydroxy-2-oxo-2H,8H,9H-furo[2,3-h]chromen-8-yl}propan-2-yl 3-methylbut-2-enoate = 3,4,5-trihydroxy-6-[(8-{1-hydroxy-2-[(3-methylbut-2-enoyl)oxy]propan-2-yl}-2-oxo-2H,8H,9H-furo[2,3-h]chromen-9-yl)oxy]oxane-2-carboxylic acid
8-(2-{[(2E)-3-(3,4-dihydroxyphenyl)prop-2-enoyl]oxy}propan-2-yl)-2-oxo-2H,8H,9H-furo[2,3-h]chromen-9-yl 3-methylbut-2-enoate = 2-{9-hydroxy-2-oxo-2H,8H,9H-furo[2,3-h]chromen-8-yl}propan-2-yl (2E)-3-(3,4-dihydroxyphenyl)prop-2-enoate
8-(1-hydroxy-2-{[(2E)-3-(4-hydroxyphenyl)prop-2-enoyl]oxy}propan-2-yl)-2-oxo-2H,8H,9H-furo[2,3-h]chromen-9-yl 3-methylbut-2-enoate = 1-hydroxy-2-{9-hydroxy-2-oxo-2H,8H,9H-furo[2,3-h]chromen-8-yl}propan-2-yl (2E)-3-(4-hydroxyphenyl)prop-2-enoate
8-(2-{[(2E)-3-(2,4-dihydroxyphenyl)prop-2-enoyl]oxy}propan-2-yl)-2-oxo-2H,8H,9H-furo[2,3-h]chromen-9-yl 3-methylbut-2-enoate = 2-{9-hydroxy-2-oxo-2H,8H,9H-furo[2,3-h]chromen-8-yl}propan-2-yl (2E)-3-(2,4-dihydroxyphenyl)prop-2-enoate
8-(2-{[(2E)-3-(4-hydroxyphenyl)prop-2-enoyl]oxy}propan-2-yl)-2-oxo-2H,8H,9H-furo[2,3-h]chromen-9-yl 3,3-dimethyloxirane-2-carboxylate = 8-(2-hydroxypropan-2-yl)-2-oxo-2H,8H,9H-furo[2,3-h]chromen-9-yl 3,3-dimethyloxirane-2-carboxylate
2-[(1E)-3-hydroxy-3-methylbut-1-en-1-yl]-5-[(E)-2-(4-hydroxyphenyl)ethenyl]benzene-1,3-diol = 3,4,5-trihydroxy-6-{3-hydroxy-2-[(1E)-3-hydroxy-3-methylbut-1-en-1-yl]-5-[(E)-2-(4-hydroxyphenyl)ethenyl]phenoxy}oxane-2-carboxylic acid
5-[3-(4-hydroxyphenyl)oxiran-2-yl]-2-[(1E)-3-methylbut-1-en-1-yl]benzene-1,3-diol = 2-amino-4-({1-[(carboxymethyl)-C-hydroxycarbonimidoyl]-2-[(2-{3,5-dihydroxy-4-[(1E)-3-methylbut-1-en-1-yl]phenyl}-2-hydroxy-1-(4-hydroxyphenyl)ethyl)sulfanyl]ethyl}-C-hydroxycarbonimidoyl)butanoic acid
5-[3-(4-hydroxyphenyl)oxiran-2-yl]-2-[(1E)-3-methylbut-1-en-1-yl]benzene-1,3-diol = 2-amino-4-({1-[(carboxymethyl)-C-hydroxycarbonimidoyl]-2-[(1-{3,5-dihydroxy-4-[(1E)-3-methylbut-1-en-1-yl]phenyl}-2-hydroxy-2-(4-hydroxyphenyl)ethyl)sulfanyl]ethyl}-C-hydroxycarbonimidoyl)butanoic acid
5-[(E)-2-(4-hydroxyphenyl)ethenyl]-2-[3-(propan-2-yl)oxiran-2-yl]benzene-1,3-diol = 2-amino-4-({1-[(carboxymethyl)-C-hydroxycarbonimidoyl]-2-[(1-{2,6-dihydroxy-4-[(E)-2-(4-hydroxyphenyl)ethenyl]phenyl}-2-hydroxy-3-methylbutyl)sulfanyl]ethyl}-C-hydroxycarbonimidoyl)butanoic acid
5-[(E)-2-(4-hydroxyphenyl)ethenyl]-2-[3-(propan-2-yl)oxiran-2-yl]benzene-1,3-diol = 2-amino-4-({1-[(carboxymethyl)-C-hydroxycarbonimidoyl]-2-[(1-{2,6-dihydroxy-4-[(E)-2-(4-hydroxyphenyl)ethenyl]phenyl}-1-hydroxy-3-methylbutan-2-yl)sulfanyl]ethyl}-C-hydroxycarbonimidoyl)butanoic acid
2-[(1E)-4-hydroxy-3-methylbut-1-en-1-yl]-5-[(E)-2-(4-hydroxyphenyl)ethenyl]benzene-1,3-diol = 3,4,5-trihydroxy-6-{3-hydroxy-2-[(1E)-4-hydroxy-3-methylbut-1-en-1-yl]-5-[(E)-2-(4-hydroxyphenyl)ethenyl]phenoxy}oxane-2-carboxylic acid
5-[(E)-2-(3,4-dihydroxyphenyl)ethenyl]-2-[(1E)-3-hydroxy-3-methylbut-1-en-1-yl]benzene-1,3-diol = 6-{5-[(E)-2-(3,4-dihydroxyphenyl)ethenyl]-3-hydroxy-2-[(1E)-3-hydroxy-3-methylbut-1-en-1-yl]phenoxy}-3,4,5-trihydroxyoxane-2-carboxylic acid
5-[(E)-2-(3,4-dihydroxyphenyl)ethenyl]-2-[(1E)-3-hydroxy-3-methylbut-1-en-1-yl]benzene-1,3-diol = 6-{4-[(E)-2-{3,5-dihydroxy-4-[(1E)-3-hydroxy-3-methylbut-1-en-1-yl]phenyl}ethenyl]-2-hydroxyphenoxy}-3,4,5-trihydroxyoxane-2-carboxylic acid
5-[(E)-2-(3,4-dihydroxyphenyl)ethenyl]-2-[(1E)-3-hydroxy-3-methylbut-1-en-1-yl]benzene-1,3-diol = 6-{5-[(E)-2-{3,5-dihydroxy-4-[(1E)-3-hydroxy-3-methylbut-1-en-1-yl]phenyl}ethenyl]-2-hydroxyphenoxy}-3,4,5-trihydroxyoxane-2-carboxylic acid
5-[3-(3,4-dihydroxyphenyl)oxiran-2-yl]-2-[(1E)-3-methylbut-1-en-1-yl]benzene-1,3-diol = 2-amino-4-({1-[(carboxymethyl)-C-hydroxycarbonimidoyl]-2-[(2-{3,5-dihydroxy-4-[(1E)-3-methylbut-1-en-1-yl]phenyl}-1-(3,4-dihydroxyphenyl)-2-hydroxyethyl)sulfanyl]ethyl}-C-hydroxycarbonimidoyl)butanoic acid
5-[3-(3,4-dihydroxyphenyl)oxiran-2-yl]-2-[(1E)-3-methylbut-1-en-1-yl]benzene-1,3-diol = 2-amino-4-({1-[(carboxymethyl)-C-hydroxycarbonimidoyl]-2-[(1-{3,5-dihydroxy-4-[(1E)-3-methylbut-1-en-1-yl]phenyl}-2-(3,4-dihydroxyphenyl)-2-hydroxyethyl)sulfanyl]ethyl}-C-hydroxycarbonimidoyl)butanoic acid
5-[(E)-2-(3,4-dihydroxyphenyl)ethenyl]-2-[3-(propan-2-yl)oxiran-2-yl]benzene-1,3-diol = 2-amino-4-({1-[(carboxymethyl)-C-hydroxycarbonimidoyl]-2-[(1-{4-[(E)-2-(3,4-dihydroxyphenyl)ethenyl]-2,6-dihydroxyphenyl}-2-hydroxy-3-methylbutyl)sulfanyl]ethyl}-C-hydroxycarbonimidoyl)butanoic acid
5-[(E)-2-(3,4-dihydroxyphenyl)ethenyl]-2-[3-(propan-2-yl)oxiran-2-yl]benzene-1,3-diol = 2-amino-4-({1-[(carboxymethyl)-C-hydroxycarbonimidoyl]-2-[(1-{4-[(E)-2-(3,4-dihydroxyphenyl)ethenyl]-2,6-dihydroxyphenyl}-1-hydroxy-3-methylbutan-2-yl)sulfanyl]ethyl}-C-hydroxycarbonimidoyl)butanoic acid
5-[(E)-2-(3,4-dihydroxyphenyl)ethenyl]-2-[(1E)-4-hydroxy-3-methylbut-1-en-1-yl]benzene-1,3-diol = 6-{5-[(E)-2-(3,4-dihydroxyphenyl)ethenyl]-3-hydroxy-2-[(1E)-4-hydroxy-3-methylbut-1-en-1-yl]phenoxy}-3,4,5-trihydroxyoxane-2-carboxylic acid
5-[(E)-2-(3,4-dihydroxyphenyl)ethenyl]-2-[(1E)-4-hydroxy-3-methylbut-1-en-1-yl]benzene-1,3-diol = 6-{4-[(E)-2-{3,5-dihydroxy-4-[(1E)-4-hydroxy-3-methylbut-1-en-1-yl]phenyl}ethenyl]-2-hydroxyphenoxy}-3,4,5-trihydroxyoxane-2-carboxylic acid
5-[(E)-2-(3,4-dihydroxyphenyl)ethenyl]-2-[(1E)-4-hydroxy-3-methylbut-1-en-1-yl]benzene-1,3-diol = 6-{5-[(E)-2-{3,5-dihydroxy-4-[(1E)-4-hydroxy-3-methylbut-1-en-1-yl]phenyl}ethenyl]-2-hydroxyphenoxy}-3,4,5-trihydroxyoxane-2-carboxylic acid
8-(2-hydroxypropan-2-yl)-2-oxo-2H,8H,9H-furo[2,3-h]chromen-9-yl (2E)-2-methylbut-2-enoate = 2-amino-4-({1-[(carboxymethyl)-C-hydroxycarbonimidoyl]-2-[(4-{[8-(2-hydroxypropan-2-yl)-2-oxo-2H,8H,9H-furo[2,3-h]chromen-9-yl]oxy}-3-methyl-4-oxobutan-2-yl)sulfanyl]ethyl}-C-hydroxycarbonimidoyl)butanoic acid
8-[2-(acetyloxy)-1-hydroxypropan-2-yl]-2-oxo-2H,8H,9H-furo[2,3-h]chromen-9-yl (2E)-2-methylbut-2-enoate = 6-[2-(acetyloxy)-2-(9-{[(2E)-2-methylbut-2-enoyl]oxy}-2-oxo-2H,8H,9H-furo[2,3-h]chromen-8-yl)propoxy]-3,4,5-trihydroxyoxane-2-carboxylic acid
8-[2-(acetyloxy)-1-hydroxypropan-2-yl]-2-oxo-2H,8H,9H-furo[2,3-h]chromen-9-yl (2E)-2-methylbut-2-enoate = 4-[(2-{[4-({8-[2-(acetyloxy)-1-hydroxypropan-2-yl]-2-oxo-2H,8H,9H-furo[2,3-h]chromen-9-yl}oxy)-3-methyl-4-oxobutan-2-yl]sulfanyl}-1-[(carboxymethyl)-C-hydroxycarbonimidoyl]ethyl)-C-hydroxycarbonimidoyl]-2-aminobutanoic acid
8-{2-[(2-hydroxyacetyl)oxy]propan-2-yl}-2-oxo-2H,8H,9H-furo[2,3-h]chromen-9-yl (2E)-2-methylbut-2-enoate = 3,4,5-trihydroxy-6-(2-{[2-(9-{[(2E)-2-methylbut-2-enoyl]oxy}-2-oxo-2H,8H,9H-furo[2,3-h]chromen-8-yl)propan-2-yl]oxy}-2-oxoethoxy)oxane-2-carboxylic acid
8-{2-[(2-hydroxyacetyl)oxy]propan-2-yl}-2-oxo-2H,8H,9H-furo[2,3-h]chromen-9-yl (2E)-2-methylbut-2-enoate = 2-amino-4-({1-[(carboxymethyl)-C-hydroxycarbonimidoyl]-2-({4-[(8-{2-[(2-hydroxyacetyl)oxy]propan-2-yl}-2-oxo-2H,8H,9H-furo[2,3-h]chromen-9-yl)oxy]-3-methyl-4-oxobutan-2-yl}sulfanyl)ethyl}-C-hydroxycarbonimidoyl)butanoic acid
8-{2-[(2-hydroxyacetyl)oxy]propan-2-yl}-2-oxo-2H,8H,9H-furo[2,3-h]chromen-9-yl (2E)-2-methylbut-2-enoate = (2-{[2-(9-{[(2E)-2-methylbut-2-enoyl]oxy}-2-oxo-2H,8H,9H-furo[2,3-h]chromen-8-yl)propan-2-yl]oxy}-2-oxoethoxy)sulfonic acid
8-(1,2-dihydroxypropan-2-yl)-2-oxo-2H,8H,9H-furo[2,3-h]chromen-9-yl (2E)-2-methylbut-2-enoate = 3,4,5-trihydroxy-6-[2-hydroxy-2-(9-{[(2E)-2-methylbut-2-enoyl]oxy}-2-oxo-2H,8H,9H-furo[2,3-h]chromen-8-yl)propoxy]oxane-2-carboxylic acid
8-(1,2-dihydroxypropan-2-yl)-2-oxo-2H,8H,9H-furo[2,3-h]chromen-9-yl (2E)-2-methylbut-2-enoate = 3,4,5-trihydroxy-6-{[1-hydroxy-2-(9-{[(2E)-2-methylbut-2-enoyl]oxy}-2-oxo-2H,8H,9H-furo[2,3-h]chromen-8-yl)propan-2-yl]oxy}oxane-2-carboxylic acid
8-(1,2-dihydroxypropan-2-yl)-2-oxo-2H,8H,9H-furo[2,3-h]chromen-9-yl (2E)-2-methylbut-2-enoate = 2-amino-4-({1-[(carboxymethyl)-C-hydroxycarbonimidoyl]-2-[(4-{[8-(1,2-dihydroxypropan-2-yl)-2-oxo-2H,8H,9H-furo[2,3-h]chromen-9-yl]oxy}-3-methyl-4-oxobutan-2-yl)sulfanyl]ethyl}-C-hydroxycarbonimidoyl)butanoic acid
Vescalin = 6-{[7,8,9,12,13,14,18,19,25,29-decahydroxy-24-(hydroxymethyl)-4,22,27-trioxo-3,23,26-trioxahexacyclo[13.10.3.1²,⁶.0⁵,¹⁰.0¹¹,²⁸.0¹⁶,²¹]nonacosa-5(10),6,8,11,13,15(28),16,18,20-nonaen-17-yl]oxy}-3,4,5-trihydroxyoxane-2-carboxylic acid
Vescalin = 6-{[7,8,9,12,13,14,17,19,25,29-decahydroxy-24-(hydroxymethyl)-4,22,27-trioxo-3,23,26-trioxahexacyclo[13.10.3.1²,⁶.0⁵,¹⁰.0¹¹,²⁸.0¹⁶,²¹]nonacosa-5(10),6,8,11,13,15(28),16,18,20-nonaen-18-yl]oxy}-3,4,5-trihydroxyoxane-2-carboxylic acid
Vescalin = 6-{[7,8,9,12,13,14,17,18,25,29-decahydroxy-24-(hydroxymethyl)-4,22,27-trioxo-3,23,26-trioxahexacyclo[13.10.3.1²,⁶.0⁵,¹⁰.0¹¹,²⁸.0¹⁶,²¹]nonacosa-5(10),6,8,11,13,15(28),16,18,20-nonaen-19-yl]oxy}-3,4,5-trihydroxyoxane-2-carboxylic acid
Vescalin = 6-{[7,8,9,13,14,17,18,19,25,29-decahydroxy-24-(hydroxymethyl)-4,22,27-trioxo-3,23,26-trioxahexacyclo[13.10.3.1²,⁶.0⁵,¹⁰.0¹¹,²⁸.0¹⁶,²¹]nonacosa-5(10),6,8,11,13,15(28),16,18,20-nonaen-12-yl]oxy}-3,4,5-trihydroxyoxane-2-carboxylic acid
Vescalin = 6-{[7,8,9,12,14,17,18,19,25,29-decahydroxy-24-(hydroxymethyl)-4,22,27-trioxo-3,23,26-trioxahexacyclo[13.10.3.1²,⁶.0⁵,¹⁰.0¹¹,²⁸.0¹⁶,²¹]nonacosa-5(10),6,8,11,13,15(28),16,18,20-nonaen-13-yl]oxy}-3,4,5-trihydroxyoxane-2-carboxylic acid
Vescalin = 6-{[7,8,9,12,13,17,18,19,25,29-decahydroxy-24-(hydroxymethyl)-4,22,27-trioxo-3,23,26-trioxahexacyclo[13.10.3.1²,⁶.0⁵,¹⁰.0¹¹,²⁸.0¹⁶,²¹]nonacosa-5(10),6,8,11(28),12,14,16,18,20-nonaen-14-yl]oxy}-3,4,5-trihydroxyoxane-2-carboxylic acid
Vescalin = 6-{[8,9,12,13,14,17,18,19,25,29-decahydroxy-24-(hydroxymethyl)-4,22,27-trioxo-3,23,26-trioxahexacyclo[13.10.3.1²,⁶.0⁵,¹⁰.0¹¹,²⁸.0¹⁶,²¹]nonacosa-5(10),6,8,11,13,15(28),16,18,20-nonaen-7-yl]oxy}-3,4,5-trihydroxyoxane-2-carboxylic acid
Vescalin = 6-{[7,9,12,13,14,17,18,19,25,29-decahydroxy-24-(hydroxymethyl)-4,22,27-trioxo-3,23,26-trioxahexacyclo[13.10.3.1²,⁶.0⁵,¹⁰.0¹¹,²⁸.0¹⁶,²¹]nonacosa-5(10),6,8,11,13,15(28),16,18,20-nonaen-8-yl]oxy}-3,4,5-trihydroxyoxane-2-carboxylic acid
Vescalin = 6-{[7,8,12,13,14,17,18,19,25,29-decahydroxy-24-(hydroxymethyl)-4,22,27-trioxo-3,23,26-trioxahexacyclo[13.10.3.1²,⁶.0⁵,¹⁰.0¹¹,²⁸.0¹⁶,²¹]nonacosa-5,7,9,11,13,15(28),16,18,20-nonaen-9-yl]oxy}-3,4,5-trihydroxyoxane-2-carboxylic acid
alpha-Viniferin = 3,4,5-trihydroxy-6-{4-[7,15,23-trihydroxy-11,19-bis(4-hydroxyphenyl)-4,12,20-trioxaheptacyclo[16.6.1.1²,⁵.1¹⁰,¹³.0²¹,²⁵.0⁹,²⁷.0¹⁷,²⁶]heptacosa-1(25),5,7,9(27),13,15,17(26),21,23-nonaen-3-yl]phenoxy}oxane-2-carboxylic acid
alpha-Viniferin = 6-{[15,23-dihydroxy-3,11,19-tris(4-hydroxyphenyl)-4,12,20-trioxaheptacyclo[16.6.1.1²,⁵.1¹⁰,¹³.0²¹,²⁵.0⁹,²⁷.0¹⁷,²⁶]heptacosa-1(25),5,7,9(27),13,15,17(26),21,23-nonaen-7-yl]oxy}-3,4,5-trihydroxyoxane-2-carboxylic acid
3-(3,4-dihydroxyphenyl)-11,19-bis(4-hydroxyphenyl)-4,12,20-trioxaheptacyclo[16.6.1.1²,⁵.1¹⁰,¹³.0²¹,²⁵.0⁹,²⁷.0¹⁷,²⁶]heptacosa-1(25),5,7,9(27),13,15,17(26),21,23-nonaene-7,15,23-triol = 3,4,5-trihydroxy-6-{2-hydroxy-5-[7,15,23-trihydroxy-11,19-bis(4-hydroxyphenyl)-4,12,20-trioxaheptacyclo[16.6.1.1²,⁵.1¹⁰,¹³.0²¹,²⁵.0⁹,²⁷.0¹⁷,²⁶]heptacosa-1(25),5,7,9(27),13,15,17(26),21,23-nonaen-3-yl]phenoxy}oxane-2-carboxylic acid
3-(3,4-dihydroxyphenyl)-11,19-bis(4-hydroxyphenyl)-4,12,20-trioxaheptacyclo[16.6.1.1²,⁵.1¹⁰,¹³.0²¹,²⁵.0⁹,²⁷.0¹⁷,²⁶]heptacosa-1(25),5,7,9(27),13,15,17(26),21,23-nonaene-7,15,23-triol = 3,4,5-trihydroxy-6-{2-hydroxy-4-[7,15,23-trihydroxy-11,19-bis(4-hydroxyphenyl)-4,12,20-trioxaheptacyclo[16.6.1.1²,⁵.1¹⁰,¹³.0²¹,²⁵.0⁹,²⁷.0¹⁷,²⁶]heptacosa-1(25),5,7,9(27),13,15,17(26),21,23-nonaen-3-yl]phenoxy}oxane-2-carboxylic acid
3-(3,4-dihydroxyphenyl)-11,19-bis(4-hydroxyphenyl)-4,12,20-trioxaheptacyclo[16.6.1.1²,⁵.1¹⁰,¹³.0²¹,²⁵.0⁹,²⁷.0¹⁷,²⁶]heptacosa-1(25),5,7,9(27),13,15,17(26),21,23-nonaene-7,15,23-triol = 6-{[3-(3,4-dihydroxyphenyl)-15,23-dihydroxy-11,19-bis(4-hydroxyphenyl)-4,12,20-trioxaheptacyclo[16.6.1.1²,⁵.1¹⁰,¹³.0²¹,²⁵.0⁹,²⁷.0¹⁷,²⁶]heptacosa-1(25),5,7,9(27),13,15,17(26),21,23-nonaen-7-yl]oxy}-3,4,5-trihydroxyoxane-2-carboxylic acid
3-(3,4-dihydroxyphenyl)-11,19-bis(4-hydroxyphenyl)-4,12,20-trioxaheptacyclo[16.6.1.1²,⁵.1¹⁰,¹³.0²¹,²⁵.0⁹,²⁷.0¹⁷,²⁶]heptacosa-1(25),5,7,9(27),13,15,17(26),21,23-nonaene-7,15,23-triol = 6-{4-[19-(3,4-dihydroxyphenyl)-7,15,23-trihydroxy-11-(4-hydroxyphenyl)-4,12,20-trioxaheptacyclo[16.6.1.1²,⁵.1¹⁰,¹³.0²¹,²⁵.0⁹,²⁷.0¹⁷,²⁶]heptacosa-1(25),5,7,9(27),13,15,17(26),21,23-nonaen-3-yl]phenoxy}-3,4,5-trihydroxyoxane-2-carboxylic acid
3-(3,4-dihydroxyphenyl)-11,19-bis(4-hydroxyphenyl)-4,12,20-trioxaheptacyclo[16.6.1.1²,⁵.1¹⁰,¹³.0²¹,²⁵.0⁹,²⁷.0¹⁷,²⁶]heptacosa-1(25),5,7,9(27),13,15,17(26),21,23-nonaene-7,15,23-triol = 6-{[19-(3,4-dihydroxyphenyl)-15,23-dihydroxy-3,11-bis(4-hydroxyphenyl)-4,12,20-trioxaheptacyclo[16.6.1.1²,⁵.1¹⁰,¹³.0²¹,²⁵.0⁹,²⁷.0¹⁷,²⁶]heptacosa-1(25),5,7,9(27),13,15,17(26),21,23-nonaen-7-yl]oxy}-3,4,5-trihydroxyoxane-2-carboxylic acid
3-(3,4-dihydroxyphenyl)-11,19-bis(4-hydroxyphenyl)-4,12,20-trioxaheptacyclo[16.6.1.1²,⁵.1¹⁰,¹³.0²¹,²⁵.0⁹,²⁷.0¹⁷,²⁶]heptacosa-1(25),5,7,9(27),13,15,17(26),21,23-nonaene-7,15,23-triol = 6-{[11-(3,4-dihydroxyphenyl)-15,23-dihydroxy-3,19-bis(4-hydroxyphenyl)-4,12,20-trioxaheptacyclo[16.6.1.1²,⁵.1¹⁰,¹³.0²¹,²⁵.0⁹,²⁷.0¹⁷,²⁶]heptacosa-1(25),5,7,9(27),13,15,17(26),21,23-nonaen-7-yl]oxy}-3,4,5-trihydroxyoxane-2-carboxylic acid
3-(3,4-dihydroxyphenyl)-11,19-bis(4-hydroxyphenyl)-4,12,20-trioxaheptacyclo[16.6.1.1²,⁵.1¹⁰,¹³.0²¹,²⁵.0⁹,²⁷.0¹⁷,²⁶]heptacosa-1(25),5,7,9(27),13,15,17(26),21,23-nonaene-7,15,23-triol = 6-{4-[11-(3,4-dihydroxyphenyl)-7,15,23-trihydroxy-19-(4-hydroxyphenyl)-4,12,20-trioxaheptacyclo[16.6.1.1²,⁵.1¹⁰,¹³.0²¹,²⁵.0⁹,²⁷.0¹⁷,²⁶]heptacosa-1(25),5,7,9(27),13,15,17(26),21,23-nonaen-3-yl]phenoxy}-3,4,5-trihydroxyoxane-2-carboxylic acid
3-(3,4-dihydroxyphenyl)-11,19-bis(4-hydroxyphenyl)-4,12,20-trioxaheptacyclo[16.6.1.1²,⁵.1¹⁰,¹³.0²¹,²⁵.0⁹,²⁷.0¹⁷,²⁶]heptacosa-1(25),5,7,9(27),13,15,17(26),21,23-nonaene-7,15,23-triol = {2-hydroxy-5-[7,15,23-trihydroxy-11,19-bis(4-hydroxyphenyl)-4,12,20-trioxaheptacyclo[16.6.1.1²,⁵.1¹⁰,¹³.0²¹,²⁵.0⁹,²⁷.0¹⁷,²⁶]heptacosa-1(25),5,7,9(27),13,15,17(26),21,23-nonaen-3-yl]phenyl}oxidanesulfonic acid
3-(3,4-dihydroxyphenyl)-11,19-bis(4-hydroxyphenyl)-4,12,20-trioxaheptacyclo[16.6.1.1²,⁵.1¹⁰,¹³.0²¹,²⁵.0⁹,²⁷.0¹⁷,²⁶]heptacosa-1(25),5,7,9(27),13,15,17(26),21,23-nonaene-7,15,23-triol = 3-(4-hydroxy-3-methoxyphenyl)-11,19-bis(4-hydroxyphenyl)-4,12,20-trioxaheptacyclo[16.6.1.1²,⁵.1¹⁰,¹³.0²¹,²⁵.0⁹,²⁷.0¹⁷,²⁶]heptacosa-1(25),5,7,9(27),13,15,17(26),21,23-nonaene-7,15,23-triol
Xanthochymuside = 6-({8-[5,7-dihydroxy-2-(4-hydroxyphenyl)-4-oxo-3,4-dihydro-2H-1-benzopyran-3-yl]-2-(3,4-dihydroxyphenyl)-4-oxo-7-{[3,4,5-trihydroxy-6-(hydroxymethyl)oxan-2-yl]oxy}-3,4-dihydro-2H-1-benzopyran-5-yl}oxy)-3,4,5-trihydroxyoxane-2-carboxylic acid
Xanthochymuside = 6-(4-{8-[5,7-dihydroxy-2-(4-hydroxyphenyl)-4-oxo-3,4-dihydro-2H-1-benzopyran-3-yl]-5-hydroxy-4-oxo-7-{[3,4,5-trihydroxy-6-(hydroxymethyl)oxan-2-yl]oxy}-3,4-dihydro-2H-1-benzopyran-2-yl}-2-hydroxyphenoxy)-3,4,5-trihydroxyoxane-2-carboxylic acid
Xanthochymuside = 6-(5-{8-[5,7-dihydroxy-2-(4-hydroxyphenyl)-4-oxo-3,4-dihydro-2H-1-benzopyran-3-yl]-5-hydroxy-4-oxo-7-{[3,4,5-trihydroxy-6-(hydroxymethyl)oxan-2-yl]oxy}-3,4-dihydro-2H-1-benzopyran-2-yl}-2-hydroxyphenoxy)-3,4,5-trihydroxyoxane-2-carboxylic acid